glycolysis IV (part 1 of 2)

Organisms with evidence: Glycine max, Populus trichocarpa, Zea mays, Arabidopsis thaliana, Brassica napus, Brassica nigra, Hevea brasiliensis, Musa acuminata, Pisum sativum, Ricinus communis, Secale cereale, Solanum tuberosum, Spinacia oleracea, Triticum aestivum, Vigna radiata, Zea mays
Source: PlantCyc 17.0

Identifier: PWY-1042
Pathway class: Glycolysis
Part of: superpathway of cytosolic glycolysis (plants), pyruvate dehydrogenase and TCA cycle
Linked pathways: β-D-fructofuranose 6-phosphate -> sucrose degradation III (sucrose invertase)
Expected taxonomic range: Viridiplantae
References: PMID 16666788, 11432937, 16666398, 1328248, 2840062, 12953116, 15134745

Summary:
General Background Glycolysis, which was first studied as a pathway for the utilization of glucose, is one of the components of central metabolism, the other two being the pentose phosphate pathway and the TCA cycle II (plants and fungi). As such, its functioning is essential under all conditions of growth because it produces six (β-D-glucose 6-phosphate, β-D-fructofuranose 6-phosphate, glycerone phosphate, 3-phospho-D-glycerate, phosphoenolpyruvate, and pyruvate) of the 13 precursor metabolites that are the starting materials for the biosynthesis of building blocks for macromolecules and other needed small molecules. Glycolysis can be found, if at least in part, in all organisms. Glycolysis has evolved as a catabolic anaerobic pathway that fulfills two essential functions: i) it oxidizes hexoses to generate ATP, reductants and pyruvate, and ii) it is an amphibolic pathway (pathway that involves both catabolism and anabolism) because it can reversibly produce hexoses from various low-molecular weight molecules. Because various degradation pathways feed into glycolysis at many different points, glycolysis or portions of it run in the forward or reverse direction, depending on the carbon source being utilized, in order to satisfy the cell's need for precursor metabolites. This switching of direction is possible because all but two of the enzymatic reactions comprising glycolysis are reversible, and the conversions catalyzed by the two exceptions are rendered functionally reversible by other enzymes (fructose-1,6-bisphosphatase I and phosphoenolpyruvate synthetase) that catalyze different irreversible reactions flowing in the opposite direction. About This Pathway In plants, glycolysis is the predominant pathway fueling respiration (see TCA cycle I (prokaryotic)) because, unlike animal mitochondria, plant mitochondria rarely respire fatty acids. In plants, this pathway occurs in two different subcellular locations: the cytosol and plastids, which are the sites of sucrose degradation III (sucrose invertase) and starch degradation I, respectively. Whereas the plastidic glycolysis pathway (see glycolysis I (from glucose 6-phosphate)) is identical to the conventional microbial glycolysis, the cytosolic pathway (i.e. this pathway) is slightly modified. These pathways can interact with one another though the action of highly selective transporters present in the inner plastid envelope. In chloroplasts in the dark, as well as in plastids of non-photosynthetic tissues, the primary function of glycolysis I (from glucose 6-phosphate) is the degradation of starch to generate carbon skeletons, reductants and ATP for anabolic pathways such as that of fatty acid biosynthesis initiation (type II) via pyruvate decarboxylation to acetyl CoA I. In the cytosol, the same products are generated from the degradation of sucrose. In the cytosol, there are two alternative reactions to the plastidic pathway: EC 2.7.1.90 and EC 1.2.1.9. The former represents an alternative to EC 2.7.1.11; this reaction utilizes pyrophosphate rather than ATP to convert β-D-fructofuranose 6-phosphate to β-D-fructofuranose 1,6-bisphosphate. The plant cytosol lacks soluble inorganic alkaline pyrophosphatases (PPiases) and, consequently, contains higher concentrations of pyrophosphate (up to 0.3 mM ). It has been proposed that the utilization of pyrophosphate rather than that of ATP in glycolysis is favored under nutritional Pi deprivation or oxygen deficiency [PMID 15012287]. The latter reaction, EC 1.2.1.9, provides a bypass between D-glyceraldehyde 3-phosphate and 3-phospho-D-glycerate, which allows for their conversion without phosphorylation by a non-phosphorylating glyceraldehyde 3-P dehydrogenase [PMID 15012287, 16927206]. This reaction produces NADPH but not ATP.

Steps (part 1 of 2):
1. ATP + β-D-fructofuranose 6-phosphate => H+ + ADP + β-D-fructofuranose 1,6-bisphosphate (EC 2.7.1.11; 6PFRUCTPHOS-RXN)
   enzyme: 6-phosphofructokinase [Arabidopsis thaliana], encoded by AT4G32840, AT5G56630, AT5G61580, AT4G26270, AT4G29220
   enzyme: 6-phosphofructokinase [Musa acuminata], gene not recorded; inhibited by 3-phospho-D-glyceroyl phosphate, 2-phosphoglycolate, phosphoenolpyruvate, ADP; evidence: PMID 12721855. Note: Two enzymes with ATP-dependent fructose 6-phosphate 1-phosphotransferase activity (PFK) resolved into distinct peaks by FPLC were isolated from clarified extracts of Musa acuminata fruits (which had been treated with ethene and allowed to ripen for five days at 25°C). The second peak named PFK II (this enzyme) was purified 344-fold to a final specific activity of 5.5 units.mg^-1. Both isoforms (PFK I and PFK II) were unstable and could not be purified beyond gel filtration FPLC. However, since the unpure preparations were devoid of contaminating activities (listed in ), the preparations were considered suitable for further kinetic characterization. No activity was detected when β-D-fructofuranose 6-phosphate was replaced by β-D-glucose 6-phosphate, β-D-glucopyranose 1-phosphate or β-D-fructofuranose 1-phosphate. Positive cooperativity was demonstrated for β-D-fructofuranose 6-phosphate, whereas ATP binding followed Michaelis-Menten kinetics. Alternative nucleoside triphosphates can be used in place of ATP (although it is the preferred form), but, when ADP, UDP or PPi were used, no activity was detected.
   enzyme: 6-phosphofructokinase [Ricinus communis], gene not recorded; inhibited by 2-phospho-D-glycerate, ATP, 3-phospho-D-glycerate, phosphoenolpyruvate, 2-phosphoglycolate; evidence: PMID 16667239. Note: An enzyme with ATP:fructose 6-phosphate 1-phosphotransferase (PFK) was isolated from the leaf chloroplasts of Ricinus communis. The enzyme was shown to be more stable than its cytosolic counterpart (see cytosolic 6-phosphofructokinase; this is in contrast to what had been observed for cucumber PFKs, where the cytosolic isoform was the more stable ). 99% of the contaminating hexose phosphate isomerase activity in the preparation was removed by AMP-agarose chromatography. The enzyme exhibits hyperbolic ATP saturation kinetics at both pH 8.0 and 7.0. At pH 8.0, the enzyme is inhibited by ATP at concentrations above 5 mM, whereas, at pH 7.2, it is strongly inhibited by ATP concentrations above 0.5 mM. High concentrations of β-D-fructofuranose 6-phosphate relieve the ATP inhibition. Inhibition studies suggest that this enzyme is inactive during starch buildup and is activated during starch degradation.
   enzyme: 6-phosphofructokinase [Ricinus communis], gene not recorded; activated by citrate (allosteric), β-D-fructofuranose 6-phosphate (allosteric); inhibited by phosphoenolpyruvate, sodium sulfate, ADP (uncompetitive), ADP (competitive), 2-phospho-D-glycerate, 3-phospho-D-glycerate, ATP; located in leucoplast; evidence: PMID 16667239, 6448583, 6448584. Note: An enzyme with ATP:fructose 6-phosphate 1-phosphotransferase (PFK) was isolated from crude endosperm extracts of Ricinus communis [PMID 6448583, 16667239]. The enzyme has a pH optimum from 7.6 to 8.0.
   enzyme: 6-phosphofructokinase [Musa acuminata], gene not recorded; activated by phosphate; inhibited by 3-phospho-D-glyceroyl phosphate, 2-phosphoglycolate, ADP, 2-phospho-D-glycerate, phosphoenolpyruvate; located in plastid; evidence: PMID 12721855. Note: Two enzymes with ATP-dependent fructose 6-phosphate 1-phosphotransferase activity (PFK) resolved into distinct peaks by FPLC were isolated from clarified extracts of Musa acuminata fruits (which had been treated with ethene and allowed to ripen for five days at 25°C). The first peak named PFK I (this enzyme) was purified 375-fold to a final specific activity of 6.0 units.mg^-1. Both isoforms (PFK I and PFK II) were unstable and could not be purified beyond gel filtration FPLC. However, since the unpure preparations were devoid of contaminating activities (listed in ), the preparations were considered suitable for further kinetic characterization. No activity was detected when β-D-fructofuranose 6-phosphate was replaced by β-D-glucose 6-phosphate, β-D-glucopyranose 1-phosphate or β-D-fructofuranose 1-phosphate. Positive cooperativity was demonstrated for β-D-fructofuranose 6-phosphate, whereas ATP binding followed Michaelis-Menten kinetics. Alternative nucleoside triphosphates can be used in place of ATP, but, when ADP, UDP or PPi were used, no activity was detected. This peak is thought to correspond to the plastidic form of the enzyme.
   enzyme: 6-phosphofructokinase [Ricinus communis], gene not recorded; inhibited by ATP; evidence: PMID 6448583, 6448584, 16667239. Note: A cytoplasmic enzyme with ATP:fructose 6-phosphate 1-phosphotransferase (PFK) was isolated from crude endosperm extracts of Ricinus communis [PMID 6448583, 16667239]. The enzyme has a broad pH optimum from 6.7 to 8.3.
   enzyme: 6-phosphofructokinase [Ricinus communis], gene not recorded; inhibited by ATP; evidence: PMID 16667239. Note: A cytoplasmic enzyme with ATP:fructose 6-phosphate 1-phosphotransferase (PFK) was isolated from the leaf of Ricinus communis. The enzyme was shown to be less stable than its chloroplastic counterpart (see chloroplastic 6-phosphofructokinase|; this is in contrast to what had been observed for cucumber PFKs, where the cytosolic isoform was the more stable ). The enzyme exhibits hyperbolic ATP saturation and hyperbolic β-D-fructofuranose 6-phosphate saturation kinetics at both pH 7.0 and pH 8.0, and its kinetics are similar at both pH values. The enzyme is extremely unstable and loses 70% of its activity when stored at 4°C for 20 h. The enzyme is most stable when in presence of 5 mM MgCl2 and 20% (v/v) ethylene glycol.
2. β-D-fructofuranose 6-phosphate + pyrophosphate <=> H+ + phosphate + β-D-fructofuranose 1,6-bisphosphate (EC 2.7.1.90; 2.7.1.90-RXN)
   enzyme: 6-phosphofructokinase [Musa acuminata], gene not recorded; activated by β-D-fructose 2,6-bisphosphate (allosteric); inhibited by phosphate, phosphoenolpyruvate; evidence: PMID 12721855. Note: An enzyme with pyrophosphate-dependent fructose 6-phosphate 1-phosphotransferase activity (PFP) was isolated from clarified extracts of Musa acuminata fruits (which had been treated with ethene and allowed to ripen for five days at 25°C). The enzyme was shown by cross immunoreaction with anti-(potato tuber PFP) IgGs to be a heterooctomeric complex composed of four α- and four β-subunits. The enzyme was shown to have a broad pH optimum centered around 7.1. The enzyme functions in both forward (glycolytic) and reverse (gluconeogenic) directions, in the presence or absence of 5 μM β-D-fructose 2,6-bisphosphate. Hyperbolic substrate saturation kinetics are uniformly observed, except in the absence of β-D-fructose 2,6-bisphosphate when cooperative binding of β-D-fructofuranose 1,6-bisphosphate. Pi inhibits the forward and reverse reactions.
   enzyme: 6-phosphofructokinase [Brassica nigra], gene not recorded; activated by β-D-fructose 2,6-bisphosphate; evidence: PMID 1328248. Note: The alpha subunit acts as a regulatory protein. It is regulated by fructose-2,6-bisphosphate. The beta subunit contributes to the catalytic activity of the enzyme complex.
3. β-D-fructofuranose 1,6-bisphosphate <=> glycerone phosphate + D-glyceraldehyde 3-phosphate (EC 4.1.2.13; F16ALDOLASE-RXN)
   enzyme: fructose-1,6-bisphosphate aldolase [Zea mays], gene not recorded (protein chloroplastic fructose-bisphosphate aldolase); evidence: PMID 16664617. Note: A chloroplastic enzyme with fructose-1,6-bisphosphate aldolase activity was isolated from the leaves of well developed corn (Zea mays L. Inrafrueh) plants. This enzyme was separated from its cytosolic homolog isolated simultaneously (see cytosolic fructose-bisphosphate aldolase). In addition to fructose-1,6-bisphosphate, the enzyme was shown to catalyze the aldol cleavage of fructose-1-phosphate. The chrloroplastic enzyme represented 95.5% of the total leaf aldolase activity. Additionally, this chloroplast aldolase was shown to have a Km (F1,6P) value 5 times higher than that of the cytosol aldolase. However, the Km (F1P) values for either enzymes are relatively similar.
   enzyme: fructose-1,6-bisphosphate aldolase [Pisum sativum], gene not recorded (protein cytosolic fructose-bisphosphate aldolase); evidence: PMID 16664617. Note: A cytosolic enzyme with fructose-1,6-bisphosphate aldolase activity was isolated from the shoots of well developed pea (Pisum sativum) plants. This enzyme was separated from its plastidic homolog isolated simultaneously (see chloroplastic fructose-bisphosphate aldolase). In addition to β-D-fructofuranose 1,6-bisphosphate, the enzyme was shown to catalyze the aldol cleavage of β-D-fructofuranose 1-phosphate. The cytosolic enzyme represented 9% of the total leaf aldolase activity. Additionally, this cytosol aldolase was shown to have a Km (F1,6P) value 5 times smaller than that of the chloroplast aldolase. However, the Km (F1P) values for either enzymes are relatively similar.
   enzyme: fructose-1,6-biphosphate aldolase [Pisum sativum], gene not recorded. Note: Fructose-1,6-biphosphate aldolase isolated from Pisum sativum is a homotetrameric class I aldolase (activity independent upon divalent cations) which was shown to catalyze the reversible cleavage of fructose-1,6-biphosphate into glyceraldehyde-3-phosphate and dihydroxyacetone. Like many other aldolases this enzyme could convert both fructose-1,6-biphosphate and fructose-1-phosphate.
   enzyme: fructose-1,6-bisphosphate aldolase [Pisum sativum], gene not recorded (protein chloroplastic fructose-bisphosphate aldolase); evidence: PMID 16664617. Note: A chloroplastic enzyme with fructose-1,6-bisphosphate aldolase activity was isolated from the shoots of well developed pea (Pisum sativum) plants. This enzyme was separated from its cytosolic homolog isolated simultaneously (see cytosolic fructose-bisphosphate aldolase). In addition to β-D-fructofuranose 1,6-bisphosphate, the enzyme was shown to catalyze the aldol cleavage of β-D-fructofuranose 1-phosphate. The chrloroplastic enzyme represented 91% of the total leaf aldolase activity. Additionally, this chloroplast aldolase was shown to have a Km (F1,6P) value 5 times higher than that of the cytosol aldolase. However, the Km (F1P) values for either enzymes are relatively similar.
   enzyme: fructose-1,6-bisphosphate aldolase [Vigna radiata], gene not recorded; inhibited by ATP, D-ribose 5-phosphate (competitive), ADP (competitive), AMP (competitive); evidence: PMID 15896364. Note: A cytosolic class I (non-metal requiring) fructose-1,6-bisphosphate aldolase was isolated from 30 h-germinated Mung beans (Vigna radiata). The enzyme was purified 1078-fold to a final specific activity of 15.1 U.mg-1. The native enzyme appears to be a homotetramer of 160 kDa (assessed by gel filtration). In addition to β-D-fructofuranose 1,6-bisphosphate, it was shown that the enzyme could also catalyze the aldol cleavage of D-sedoheptulose 1,7-bisphosphate. The enzyme was, however, unable to catalyze the conversion of β-D-fructofuranose 1-phosphate and β-D-fructofuranose 6-phosphate.
   enzyme: fructose-1,6-bisphosphate aldolase [Spinacia oleracea], gene not recorded (protein cytosolic fructose-bisphosphate aldolase); evidence: PMID 16664617. Note: A cytosolic enzyme with fructose-1,6-bisphosphate aldolase activity was isolated from the leaves of well developed spinach (Spinacia oleracea L. Monopa) plants. This enzyme was separated from its plastidic homolog isolated simultaneously (see chloroplastic fructose-bisphosphate aldolase). In addition to β-D-fructofuranose 1,6-bisphosphate, the enzyme was shown to catalyze the aldol cleavage of β-D-fructofuranose 1-phosphate. The cytosolic enzyme represented 8% of the total leaf aldolase activity. Additionally, this cytosol aldolase was shown to have a Km (F1,6P) value 5 times smaller than that of the chloroplast aldolase. However, the Km (F1P) values for either enzymes are relatively similar.
   enzyme: fructose-1,6-bisphosphate aldolase [Spinacia oleracea], gene not recorded (protein chloroplastic fructose-bisphosphate aldolase); evidence: PMID 16664617. Note: A chloroplastic enzyme with fructose-1,6-bisphosphate aldolase activity was isolated from the leaves of well developed spinach (Spinacia oleracea L. Monopa) plants. This enzyme was separated from its cytosolic homolog isolated simultaneously (see cytosolic fructose-bisphosphate aldolase). In addition to β-D-fructofuranose 1,6-bisphosphate, the enzyme was shown to catalyze the aldol cleavage of β-D-fructofuranose 1-phosphate. The chrloroplastic enzyme represented 92% of the total leaf aldolase activity. Additionally, this chloroplast aldolase was shown to have a Km (F1,6P) value 5 times higher than that of the cytosol aldolase. However, the Km (F1P) values for either enzymes are relatively similar.
   enzyme: fructose-1,6-biphosphate aldolase [Ricinus communis], gene not recorded; activated by D-ribose 5-phosphate; inhibited by D-gluconate 6-phosphate, dehydroascorbate, phosphoenolpyruvate; evidence: PMID 9675026. Note: Fructose-1,6-biphosphate aldolase isolated from the endosperm of Ricinus communis seeds is a homotetrameric class I aldolase (activity independent upon divalent cations) which was shown to catalyze the reversible cleavage of fructose-1,6-biphosphate into glyceraldehyde-3-phosphate and dihydroxyacetone. The purified protein was shown to be relatively heat stable losing 0 and 22% of its original activity when incubated for 5 min at 50 and 60?C, respectively.
   enzyme: fructose-1,6-bisphosphate aldolase [Triticum aestivum], gene not recorded (protein chloroplastic fructose-bisphosphate aldolase); evidence: PMID 16664617. Note: A chloroplastic enzyme with fructose-1,6-bisphosphate aldolase activity was isolated from the leaves of well developed wheat (Triticum aestivum L. Kolibri) plants. This enzyme was separated from its cytosolic homolog isolated simultaneously (see cytosolic fructose-bisphosphate aldolase). In addition to β-D-fructofuranose 1,6-bisphosphate, the enzyme was shown to catalyze the aldol cleavage of β-D-fructofuranose 1-phosphate. The chrloroplastic enzyme represented 86% of the total leaf aldolase activity. Additionally, this chloroplast aldolase was shown to have a Km (F1,6P) value 5 times higher than that of the cytosol aldolase. However, the Km (F1P) values for either enzymes are relatively similar.
   enzyme: fructose-1,6-phosphate aldolase [Zea mays], gene not recorded; evidence: PMID 2751305. Note: Fructose-1,6-biphosphate aldolase isolated from Zea mays subjected to anaerobiosis is a homotetrameric class I aldolase (activity independent upon divalent cations) which was shown to catalyze the reversible cleavage of fructose-1,6-biphosphate into glyceraldehyde-3-phosphate and dihydroxyacetone. Interestingly, this aldolase shows a high activity towards fructose-1,6-biphosphate and fructose-1-phosphate, suggesting that, at least under anaerobic conditions, fructose-1-phosphate may play an important role in glycolysis in C4 plants.
   enzyme: fructose-1,6-bisphosphate aldolase [Zea mays], gene not recorded (protein cytosolic fructose-bisphosphate aldolase); evidence: PMID 16664617. Note: A cytosolic enzyme with fructose-1,6-bisphosphate aldolase activity was isolated from the leaves of well developed corn (Zea mays L. Inrafrueh) plants. This enzyme was separated from its plastidic homolog isolated simultaneously (see chloroplastic fructose-bisphosphate aldolase). In addition to fructose-1,6-bisphosphate, the enzyme was shown to catalyze the aldol cleavage of fructose-1-phosphate. The cytosolic enzyme represented 4.5% of the total leaf aldolase activity. Additionally, this cytosol aldolase was shown to have a Km (F1,6P) value 5 times smaller than that of the chloroplast aldolase. However, the Km (F1P) values for either enzymes are relatively similar.
   enzyme: fructose-1,6-bisphosphate aldolase [Triticum aestivum], gene not recorded (protein cytosolic fructose-bisphosphate aldolase); evidence: PMID 16664617. Note: A cytosolic enzyme with fructose-1,6-bisphosphate aldolase activity was isolated from the leaves of well developed wheat (Triticum aestivum L. Kolibri) plants. This enzyme was separated from its plastidic homolog isolated simultaneously (see chloroplastic fructose-bisphosphate aldolase). In addition to β-D-fructofuranose 1,6-bisphosphate, the enzyme was shown to catalyze the aldol cleavage of β-D-fructofuranose 1-phosphate. The cytosolic enzyme represented 14% of the total leaf aldolase activity. Additionally, this cytosol aldolase was shown to have a Km (F1,6P) value 5 times smaller than that of the chloroplast aldolase. However, the Km (F1P) values for either enzymes are relatively similar.
   follows step 1
4. glycerone phosphate <=> D-glyceraldehyde 3-phosphate (EC 5.3.1.1; TRIOSEPISOMERIZATION-RXN)
   enzyme: triose-phosphate isomerase [Arabidopsis thaliana], encoded by AT3G55440; evidence: PMID 12881492. Note: A triose-phosphate isomerase (TGI)-encoding gene of Arabidopsis thaliana was cloned through PCR amplification and expressed in E. coli from which recombinant enzymes were extracted. The enzyme proved to be very labile in the absence of bovine serum albumine (BSA) which, being rich in cysteine residues, serves as an antioxidant stabilizing agent. Under these conditions, the enzyme was shown to have triose-phosphate isomerase activity. The activity of the enzyme is reduced to less than 20% in the presence of 2.5 mM glutathione disulfide. This inactivation is reversible by addition of glutathione. In the absence of BSA or L-dithiothreitol, the recombinant enzyme was rapidly and irreversibly inactivated, suggesting that it is subject to spontaneous oxidation. This phenomenon is promoted by the addition of glutathione.
   enzyme: triosephosphate isomerase [Secale cereale], gene not recorded; inhibited by p-hydroxymercuribenzoate, copper sulfate, 2-phospho-D-glycerate (competitive), arsenate (competitive), iodoacetate. Note: A chloroplastic triose-phosphate isomerase (cpTGI) was isolated from the green leaves of six-day-old winter rye (Secale cereale L. cv.Petkus) plants. The protein was purified 256-fold to homogeneity and its kinetic properties assessed.
   enzyme: triosephosphate isomerase [Secale cereale], gene not recorded; inhibited by 2-phosphoglycolate (competitive), copper sulfate, p-hydroxymercuribenzoate, iodoacetate, arsenate (competitive). Note: A cytosolic triose-phosphate isomerase (cTGI) was isolated from the leaves of winter rye (Secale cereale L. cv.Petkus) plants. The protein was purified 369-fold to homogeneity and its kinetic properties assessed.
   enzyme: triose phosphate isomerase [Pisum sativum], gene not recorded; inhibited by ATP, succinate, β-D-fructofuranose 6-phosphate, β-D-fructofuranose 1,6-bisphosphate, 2-phosphoglycolate, β-D-glucose 6-phosphate, chloroacetol-phosphate (irreversible), α-D-glucopyranose 1-phosphate, 2-phospho-D-glycerate (competitive), citrate, 2,3-diphospho-D-glycerate (competitive), phosphoenolpyruvate (competitive), 3-phospho-D-glycerate (competitive). Note: Triose phosphate isomerases catalyze the reversible isomerization of D-glyceraldehyde-3-phosphate and dihydroxyacetone-phosphate. The isozyme isolated from Pisum sativum seeds shows a broad pH optimum from 6.8 to 8.8. The enzyme has been shown to have many inhibitors of which phosphoenolpyruvate (PEP), 2-P-glycerate, 3-P-glycerate and 2-P-glycolate were the strongest, with respective Ki values of 0.1 μM, 6 μM, 50 μM, and 0.6 μM. PEP and 2-P-glycolate were shown to protect the enzyme from inactivation by either heat or chloroacetol-P.
   enzyme: triose-phosphate isomerase [Arabidopsis thaliana], encoded by AT2G21170; located in chloroplast; evidence: PMID 20097871. Note: This enzyme appears to be important for allowing seedlings to make use of seed energy stores before they can become autotrophic. pdTPI had an activity of 32.2 nmol min^-1 mg^-1 when assayed in vitro. A ptPDI mutant with reduced transcript levels (SALK_152526) is severely stunted in growth. The seeds germinate at a rate comparable to wild type seeds but they begin to show aberrant phenotypes 3 to 4 days post-germination. Their cotyledons are paler and their primary roots are shorter than in wild type seedlings. The mutants have fewer chloroplasts per cell and the chloroplast differentiation seems to be delayed. They have fewer starch granules in their stroma. These mutants grow like wild type seedlings under dark-grown conditions. Light-grown pdtpi mutant tissue has roughly 40% less triose phosphate isomerase activity than comparable wild-type tissue. pdtpi seedlings also have elevated levels of glycerol, glycerol-3-phosphate, and dihydroxyacetone phosphate (DHAP) and reduced levels of glyceraldehyde-3-phosphate. The level of methylglyoxal (MG) is doubled in mutant seedlings. Total lipid content is slightly reduced, but there are notable differences between various lipid components (e.g. MGDG vs. DGDG). Overall the changes in composition indicate an enhancement of the eukaryotic galactolipid biosynthesis pathway and a decrease in the prokaryotic pathway variant. DHAP and MG accumulation in the mutant may be responsible for many of the aberrant phenotypes.
5. D-glyceraldehyde 3-phosphate + phosphate + NAD+ <=> H+ + 3-phospho-D-glyceroyl phosphate + NADH (EC 1.2.1.12; GAPOXNPHOSPHN-RXN)
   enzyme: NAD-dependent glyceraldehyde-3-phosphate dehydrogenase [Glycine max], gene not recorded; inhibited by NADH (competitive), 2,3-diphospho-D-glycerate (competitive); evidence: PMID 8031116. Note: Glyceraldehyde-3-phosphate dehydrogenase (GAPDH), isolated from the cytosolic fraction of Glycine max root nodules catalyzes the conversion of glyceraldehyde-3-phosphate to 1,3-diphosphate-glycerate. Like other cytosolic GAPDH it is NAD-dependent (plastidic GAPDH are NADP-dependent). GAPDH is very labile at 25°C with the half-life of activity of less than 1 min at pH 8.5 and approximately 20 min at pH 7.4. The half-life of the enzyme was substantially increased at both pH in the presence of NAD+ and Pi. The Km at the optimum pH of 8.8 was assessed at 240 μM; at physiological pH of 7.4 the Km was 74 μM.
   enzyme: glyceraldehyde-3-phosphate dehydrogenase [Arabidopsis thaliana], encoded by GapCp-1 (AT1G79530), GapCp-2 (AT1G16300); located in plastid; evidence: PMID 19675149. Note: Glycolytic glyceraldehyde-3-phosphate dehydrogenase (GAPDH) catalyzes the conversion of glyceraldehyde-3-phosphate to 1,3-bisphosphoglycerate with concomitant reduction of NAD+ to NADH. Among the seven GAPDH genes in the Arabidopsis genome, two are plastidic, GAPCp1 (At1g79530) and GAPCp2 (At1g16300). In GAPCp1 and GAPCp2 double mutants, the NAD+-dependent GAPDH activity was reduced for about 25% in plastid-enriched fractions, when compared to controls. The double mutant plants had arrested root development, a phenotype could be reversed by serine supplementation in the growth medium. It suggests that the in vivo function of the plastidic GAPDH genes is to supply the 3-phosphoglycerate substrate to the phosphorylated pathway of serine biosynthesis in the plastid.
   enzyme: NAD-dependent glyceraldehyde-3-phosphate dehydrogenase [Pinus sylvestris], encoded by GapCp1; evidence: PMID 7811973. Note: Recombinant glyceraldehyde-3-phosphate dehydrogenase (GAPDH), encoded by the Pinus sylvestris GapCp gene, catalyzes the conversion of glyceraldehyde-3-phosphate (GA3P) to 1,3-diphosphate-glycerate when expressed in E. coli. Unlike most plastidic GAPDHs it is NAD-dependent (plastidic GAPDH are usually thought to be NADP-dependent). No activity was detected in the presence of either NADP+ or NADPH.
   enzyme: glyceraldehyde-3-phosphate dehydrogenase [Arabidopsis thaliana], encoded by AT3G26650; located in chloroplast; evidence: PMID 16258009. Note: The Arabidopsis thaliana gene GalA-1 encoding a glyceraldehyde 3-phosphate dehydrogenase (GAPDH) GapA was expressed in E. coli, purified as monomers. In vitro reconstitution on the GAPDH complex showed that GalA forms a tetramer of apparent mass of 120 kDa in the presence of NAD or NADP. However, activity is higher in the presence of NADP. The protein is redoc insensitive when treated with thioredoxins but was found to be inactivated by oxidized dithiothreitol and other oxidants, including hydrogen peroxide. This inactivation could not be reverted with reductants and depends on the irreversible oxidation of Cys-149. To date it is not known whether GapA-1 and GapA-2 form homo- or hetero-tetramers in vivo.
   enzyme: glyceraldehyde 3-phosphate dehydrogenase [Solanum tuberosum], encoded by GAPC; evidence: PMID 16798850. Note: Transgenic potato plants (Solanum tuberosum cv. Solara) expressing an antisense of the GAPDH-encoding gene GAPC were shown to have a strong reduction in phosphorylating glyceraldehyde 3-phosphate dehydrogenase activity with little impact on leaf and tuber metabolism with the exception of metabolites intimately associated with the reaction..
   follows step 3
